Tryptophan metabolism: steps and enzymes across species

Class: Amino-acid metabolism. Curated in 7 organisms.

Members:
- Glutaryl-CoA dehydrogenase, mitochondrial (EC 1.3.8.6), 6 proteins: glutaryl-CoA + oxidized [electron-transfer flavoprotein] + 2 H(+) = (2E)-butenoyl-CoA + reduced [electron-transfer flavoprotein] + CO2
- Probable glutaryl-CoA dehydrogenase, mitochondrial (EC 1.3.8.6), 1 protein: glutaryl-CoA + oxidized [electron-transfer flavoprotein] + 2 H(+) = (2E)-butenoyl-CoA + reduced [electron-transfer flavoprotein] + CO2
